MAPK quantitative systems pharmacology model signaling network
Quantitative Systems Pharmacology and Physiologically‐Based Pharmacokinetic Modeling With mrgsolve: A Hands‐On Tutorial. Ahmed Elmokadem, et al. CPT Pharmacometrics Syst Pharmacol. 2019 Dec;8(12):883-893. PMC6930861, F4

MAPK quantitative systems pharmacology model signaling network. Gray, red, and yellow nodes represent MAPK signaling pathway, regulatory feedback, and alternative signaling pathway components. Image was reproduced from under a Creative Commons Attribution 4.0 International License. DUSP, dual‐specificity phosphatase; EGFR, epidermal growth factor receptor; ERK, extracellular‐signal‐regulated kinase; FOXO, forkhead box protein; MAPK, mitogen‐activated protein kinase; PI3k, phosphatidylinositol‐3‐Kinase; RTK, receptor tyrosine kinase.
